Organism: Synechococcus sp. (strain CC9605)

Sub-pathway: L-seryl-tRNA(Sec) from L-serine and tRNA(Sec)
Step 1 of 1: Serine--tRNA ligase, gene serS (Syncc9605_0573), UniProt Q3AM35, EC 6.1.1.11
  tRNA(Ser) + L-serine + ATP = L-seryl-tRNA(Ser) + AMP + diphosphate + H(+) [RHEA:12292]
  tRNA(Sec) + L-serine + ATP = L-seryl-tRNA(Sec) + AMP + diphosphate + H(+) [RHEA:42580]
  Location: Cytoplasm
  Evidence for the pathway: by sequence model

Pathway: selenocysteinyl-tRNA(Sec) biosynthesis (aminoacyl-trna biosynthesis) in Synechococcus sp. (strain CC9605).
